Automatic matches of the figure's words to Homo sapiens gene names (unchecked): MAPK9, MAPK10, MAPK3, TGFBR2, MAPK8, MAPK14, MAPK1, MAPK13, MAPK12, MAPK11, TNFRSF1A, TGFB3, TGFBR1, TGFBR3, TGFB2, NFKB1, HMOX1, NR2C2, TNF, CYP7A1, TGFB1

Caption: Interactions among the MAPK, NF-κB, and Nrf2 signaling pathways contribute to the progression of HFC diet-induced NASH in the context of hypertension. The inflammatory cytokines, TGF-β1 and TNF-α, bind to their receptors and activate downstream signaling in the MAPK pathway, as well as NF-κB via TAK1, following HFC feeding, which may be responsible for the severe inflammatory response in the livers of the hypertensive strains. Compared with the normotensive rats, the HFC diet induced increased activation of the MAPK pathway in the hypertensive strains. The NF-κB pathway was activated in the initial stage of inflammation (after 2 weeks feeding with the HFC diet), but the activation appeared to be discontinued for unknown reasons in the following stage (8 and 14 weeks). The Nrf2 pathway was repressed following HFC feeding, which suppressed the upregulation of the anti-inflammatory and antioxidant factor HO-1, thereby suggesting that the antioxidant capacity was attenuated in the hypertensive strains. In addition, an overexpression of the bile acid synthase CYP7A1 in the hypertensive strains may lead to the accumulation of cytotoxic bile acids in the livers and cause oxidative stress, thereby inducing mild inflammatory response and activating the Nrf2/Keap1 pathway before feeding the HFC diet. Therefore, the combination of increased activation of the inflammatory signaling pathways and suppression of the antioxidant pathway after HFC feeding may have contributed to the exacerbation of hepatitis.
Paper: Combination of Hypertension Along with a High Fat and Cholesterol Diet Induces Severe Hepatic Inflammation in Rats via a Signaling Network Comprising NF-κB, MAPK, and Nrf2 Pathways. Yuan Yuan, et al. Nutrients. 2017 Sep;9(9):1018. PMC5622778, F6
Pathway figure: Interactions among the MAPK, NFKB, and Nrf2 signaling pathways contribute to the progression of HFC diet-induced NASH in the context of hypertension
